Pathway figure: Transcriptome Analysis Identifies Key Metabolic Changes in the Brain of Takifugu rubripes in Response to Chronic Hypoxia
Paper: Transcriptome Analysis Identifies Key Metabolic Changes in the Brain of Takifugu rubripes in Response to Chronic Hypoxia. Fengqin Shang, et al. Genes (Basel). 2022 Aug;13(8):1347. PMC9407616, F9
Possible Homo sapiens genes, matched automatically to the figure's text: AMPH, PLPP2, HADHB, BHMT, PDE1A, PLCB1, ALDOA, ASRGL1, ALDH4A1, PFKFB4, PKM, NPY, HMGB1, ENO2, CD59, PRXL2B, ABLIM3

Caption: Network of enriched KEGG pathways and related genes. Red points represented the DEGs with an upregulated trend, green points are represented the DEGs with a downregulated trend, and gray points represent an enriched KEGG signaling pathway. Enriched metabolism-related pathways are shaded by a blue ellipse. Annotations of KEGG pathway are in .
